Kinetic measurements of one enzymatic reaction (part 6 of 10)
Ricinus communis: pyruvate kinase (EC 2.7.1.40). Source: Cytosolic pyruvate kinase: subunit composition, activity, and amount in developing castor and soybean seeds, and biochemical characterization of the purified castor seed enzyme (PMID 16049677).
  Phosphoenolpyruvate + ADP => ATP + Pyruvate; tissue endosperm; cofactor Mg2+; rate law Michaelis-Menten; pH 6.4, 25 °C; Vmax 0.001318 mol s^-1 g^-1, concentration(ADP) 0.001 M, Vmax/Km(Phosphoenolpyruvate) 16.08 l g^-1 s^-1, concentration(Phosphoenolpyruvate) 0 to 0.002 M, concentration(Mg2+) 0.012 M, Km(Phosphoenolpyruvate) 8.2e-05 M
  Phosphoenolpyruvate + ADP => ATP + Pyruvate; tissue endosperm; inhibited by Glutamate; cofactor Mg2+; rate law Inhibition; pH 6.4, 25 °C; concentration(Mg2+) 0.012 M, concentration(ADP) 0.001 M, concentration(Glutamate) 0.01 M, concentration(Phosphoenolpyruvate) 0 to 0.002 M, Km(Phosphoenolpyruvate) 0.00015 M, Vmax 0.0005167 mol s^-1 g^-1, Vmax/Km(Phosphoenolpyruvate) 3.45 l g^-1 s^-1
  ADP + Phosphoenolpyruvate => ATP + Pyruvate; tissue endosperm; cofactor Mg2+; rate law Michaelis-Menten; pH 6.4, 25 °C; concentration(Mg2+) 0.012 M, Km(ADP) 9e-05 M, Vmax 0.001287 mol s^-1 g^-1, concentration(Phosphoenolpyruvate) 0.002 M, Vmax/Km(ADP) 14.3 l g^-1 s^-1, concentration(ADP) 0 to 0.001 M
  ADP + Phosphoenolpyruvate => Pyruvate + ATP; tissue endosperm; inhibited by Glutamate; cofactor Mg2+; rate law Inhibition; pH 6.4, 25 °C; Km(ADP) 0.000101 M, concentration(Mg2+) 0.012 M, concentration(Glutamate) 0.01 M, Vmax/Km(ADP) 8.417 l g^-1 s^-1, concentration(Phosphoenolpyruvate) 0.002 M, concentration(ADP) 0 to 0.001 M, Vmax 0.00085 mol s^-1 g^-1
  Phosphoenolpyruvate + ADP => ATP + Pyruvate; tissue endosperm; cofactor Mg2+; rate law Michaelis-Menten; pH 7.4, 25 °C; concentration(Phosphoenolpyruvate) 0 to 0.002 M, Vmax/Km(Phosphoenolpyruvate) 22.32 l g^-1 s^-1, concentration(Mg2+) 0.012 M, Km(Phosphoenolpyruvate) 4.6e-05 M, Vmax 0.001027 mol s^-1 g^-1, concentration(ADP) 0.001 M
  Phosphoenolpyruvate + ADP => ATP + Pyruvate; tissue endosperm; inhibited by Glutamate; cofactor Mg2+; rate law Inhibition; pH 7.4, 25 °C; concentration(Mg2+) 0.012 M, Vmax/Km(Phosphoenolpyruvate) 3.55 l g^-1 s^-1, concentration(Glutamate) 0.01 M, concentration(ADP) 0.001 M, Vmax 0.0003317 mol s^-1 g^-1, Km(Phosphoenolpyruvate) 9.3e-05 M, concentration(Phosphoenolpyruvate) 0 to 0.002 M
  Phosphoenolpyruvate + ADP => ATP + Pyruvate; tissue endosperm; cofactor Mg2+; rate law Michaelis-Menten; pH 7.4, 25 °C; Vmax/Km(ADP) 21.52 l g^-1 s^-1, concentration(Mg2+) 0.012 M, concentration(Phosphoenolpyruvate) 0.002 M, concentration(ADP) 0 to 0.001 M, Vmax 0.00099 mol s^-1 g^-1, Km(ADP) 4.6e-05 M
  Phosphoenolpyruvate + ADP => ATP + Pyruvate; tissue endosperm; inhibited by Glutamate; cofactor Mg2+; rate law Inhibition; pH 7.4, 25 °C; Km(ADP) 5.5e-05 M, concentration(Phosphoenolpyruvate) 0.002 M, concentration(Mg2+) 0.012 M, concentration(Glutamate) 0.01 M, Vmax/Km(ADP) 9.667 l g^-1 s^-1, concentration(ADP) 0 to 0.001 M, Vmax 0.0005317 mol s^-1 g^-1
  ADP + Phosphoenolpyruvate => ATP + Pyruvate; tissue endosperm; inhibited by Glutamate; cofactor Mg2+; concentration(Phosphoenolpyruvate) 0.0001 M, concentration(ADP) 0.0001 M, concentration(Mg2+) 0.015 M, IC50(Glutamate) 0.0025 M, concentration(Glutamate) 0 to 0.03 M
  Phosphoenolpyruvate + ADP => ATP + Pyruvate; tissue endosperm; inhibited by Glutamate; cofactor Mg2+; concentration(Phosphoenolpyruvate) 0.0001 M, IC50(Glutamate) 0.0012 M, concentration(Glutamate) 0 to 0.03 M, concentration(ADP) 0.0001 M, concentration(Mg2+) 0.015 M
  ADP + Phosphoenolpyruvate => Pyruvate + ATP; tissue endosperm; cofactor Mg2+; IC50(ATP) 0.0088 M, concentration(Mg2+) 0.015 M, concentration(ADP) 0.0001 M, concentration(Phosphoenolpyruvate) 0.0001 M
  ADP + Phosphoenolpyruvate => Pyruvate + ATP; tissue endosperm; cofactor Mg2+; concentration(Phosphoenolpyruvate) 0.0001 M, concentration(Mg2+) 0.015 M, IC50(ATP) 0.0137 M, concentration(ADP) 0.0001 M
  Phosphoenolpyruvate + ADP => ATP + Pyruvate; tissue endosperm; inhibited by Diphosphate; cofactor Mg2+; concentration(Phosphoenolpyruvate) 0.0001 M, IC50(PPi) 0.0098 M, concentration(Mg2+) 0.015 M, concentration(ADP) 0.0001 M
  Phosphoenolpyruvate + ADP => Pyruvate + ATP; tissue endosperm; inhibited by Diphosphate; cofactor Mg2+; IC50(PPi) 0.0172 M, concentration(Mg2+) 0.015 M, concentration(Phosphoenolpyruvate) 0.0001 M, concentration(ADP) 0.0001 M
  Phosphoenolpyruvate + ADP => ATP + Pyruvate; tissue endosperm; inhibited by Fructose 1,6-bisphosphate; cofactor Mg2+; concentration(Mg2+) 0.015 M, concentration(ADP) 0.0001 M, IC50(Fructose 1,6-bisphosphate) 0.0084 M, concentration(Phosphoenolpyruvate) 0.0001 M
  ADP + Phosphoenolpyruvate => ATP + Pyruvate; tissue endosperm; inhibited by Fructose 1,6-bisphosphate; cofactor Mg2+; concentration(ADP) 0.0001 M, concentration(Mg2+) 0.015 M, concentration(Phosphoenolpyruvate) 0.0001 M, IC50(Fructose 1,6-bisphosphate) 0.008 M
  Phosphoenolpyruvate + ADP => Pyruvate + ATP; tissue endosperm; inhibited by Citrate; cofactor Mg2+; concentration(ADP) 0.0001 M, IC50(Citrate) 0.0092 M, concentration(Phosphoenolpyruvate) 0.0001 M, concentration(Mg2+) 0.015 M
  ADP + Phosphoenolpyruvate => ATP + Pyruvate; tissue endosperm; inhibited by Citrate; cofactor Mg2+; concentration(ADP) 0.0001 M, IC50(Citrate) 0.0142 M, concentration(Mg2+) 0.015 M, concentration(Phosphoenolpyruvate) 0.0001 M
  ADP + Phosphoenolpyruvate => ATP + Pyruvate; tissue endosperm; cofactor Mg2+; pH 6.4, 25 °C; concentration(Mg2+) 0 to 0.012 M, concentration(ADP) 0.001 M, Km(Mg2+) 0.00032 M, concentration(Phosphoenolpyruvate) 0.002 M
Ricinus communis: pyruvate kinase (EC 2.7.1.40). Source: Kinetic and regulatory properties of cytosolic pyruvate kinase from germinating castor oil seeds (PMID 1953644).
  Phosphoenolpyruvate + ADP => ATP + Pyruvate; tissue seed; rate law Hill Cooperativity; pH 7.2, 30 °C; concentration(Phosphoenolpyruvate) 0 to 0.002 M, Hill coefficient(Phosphoenolpyruvate) 0.96, S_half(Phosphoenolpyruvate) 5.2e-05 M, concentration(ADP) 0.001 M
  ADP + Phosphoenolpyruvate => Pyruvate + ATP; tissue seed; rate law Hill Cooperativity; pH 6.5, 30 °C; Hill coefficient(Phosphoenolpyruvate) 1, S_half(Phosphoenolpyruvate) 0.000152 M, concentration(Phosphoenolpyruvate) 0 to 0.002 M, concentration(ADP) 0.001 M
  Phosphoenolpyruvate + ADP => ATP + Pyruvate; tissue seed; rate law Hill Cooperativity; pH 6.5, 30 °C; Hill coefficient(ADP) 1, S_half(ADP) 7.8e-05 M, concentration(ADP) 0 to 0.001 M, concentration(Phosphoenolpyruvate) 0.002 M
  ADP + Phosphoenolpyruvate => ATP + Pyruvate; tissue seed; rate law Hill Cooperativity; pH 7.2, 30 °C; Hill coefficient(ADP) 0.99, concentration(ADP) 0 to 0.001 M, concentration(Phosphoenolpyruvate) 0.002 M, S_half(ADP) 7.1e-05 M
  Phosphoenolpyruvate + ADP => Pyruvate + ATP; tissue seed; cofactor K+; rate law Hill Cooperativity; pH 6.5, 30 °C; concentration(ADP) 0.001 M, S_half(K+) 0.00072 M, concentration(K+) 0 to 0.02 M, concentration(Phosphoenolpyruvate) 0.002 M, Hill coefficient(K+) 0.98
  ADP + Phosphoenolpyruvate => ATP + Pyruvate; tissue seed; cofactor Mg2+; rate law Hill Cooperativity; pH 6.5, 30 °C; concentration(ADP) 0.001 M, concentration(Phosphoenolpyruvate) 0.002 M, S_half(Mg2+) 0.00045 M, concentration(Mg2+) 0 to 0.01 M, Hill coefficient(Mg2+) 1.6
  ADP + Phosphoenolpyruvate => ATP + Pyruvate; tissue seed; cofactor Mg2+; rate law Hill Cooperativity; pH 7.2, 30 °C; Hill coefficient(Mg2+) 0.69, concentration(Mg2+) 0 to 0.01 M, concentration(Phosphoenolpyruvate) 0.002 M, concentration(ADP) 0.001 M, S_half(Mg2+) 9e-05 M
  Phosphoenolpyruvate + ADP => ATP + Pyruvate; tissue seed; inhibited by Glycerate 3-phosphate; rate law Competitive inhibition; pH 7.2, 30 °C; concentration(Phosphoenolpyruvate) 0.002 M, concentration(ADP) 0 to 0.001 M, Ki(Glycerate 3-phosphate) 0.0082 M
  ADP + Phosphoenolpyruvate => ATP + Pyruvate; tissue seed; inhibited by 2-Phospho-D-glycerate; rate law Competitive inhibition; pH 7.2, 30 °C; Ki(2-Phospho-D-glycerate) 0.0055 M, concentration(ADP) 0 to 0.001 M, concentration(Phosphoenolpyruvate) 0.002 M
  Phosphoenolpyruvate + ADP => Pyruvate + ATP; tissue seed; inhibited by Citrate; rate law Competitive inhibition; pH 7.2, 30 °C; Ki(Citrate) 0.0071 M, concentration(Phosphoenolpyruvate) 0.002 M, concentration(ADP) 0 to 0.001 M
  Phosphoenolpyruvate + ADP => ATP + Pyruvate; tissue seed; inhibited by Isocitrate; rate law Competitive inhibition; pH 7.2, 30 °C; concentration(Phosphoenolpyruvate) 0.002 M, concentration(ADP) 0 to 0.001 M, Ki(Isocitrate) 0.006 M
  ADP + Phosphoenolpyruvate => Pyruvate + ATP; tissue seed; inhibited by AMP; rate law Noncompetitive inhibition; pH 7.2, 30 °C; concentration(Phosphoenolpyruvate) 0.002 M, Ki(AMP) 0.0072 M, concentration(ADP) 0 to 0.001 M
  ADP + Phosphoenolpyruvate => Pyruvate + ATP; tissue seed; inhibited by Glycerate 3-phosphate; rate law Mixed inhibition; pH 7.2, 30 °C; concentration(ADP) 0.001 M, Ki(Glycerate 3-phosphate) 0.0042 M, concentration(Phosphoenolpyruvate) 0 to 0.002 M, Ki(Glycerate 3-phosphate) 0.0062 M
  ADP + Phosphoenolpyruvate => ATP + Pyruvate; tissue seed; inhibited by 2-Phospho-D-glycerate; rate law Competitive inhibition; pH 7.2, 30 °C; concentration(Phosphoenolpyruvate) 0 to 0.002 M, concentration(ADP) 0.001 M, Ki(2-Phospho-D-glycerate) 0.004 M
  Phosphoenolpyruvate + ADP => ATP + Pyruvate; tissue seed; inhibited by Citrate; rate law Competitive inhibition; pH 7.2, 30 °C; concentration(ADP) 0.001 M, concentration(Phosphoenolpyruvate) 0 to 0.002 M, Ki(Citrate) 0.0048 M
Ricinus communis: pyruvate kinase (EC 2.7.1.40). Source: Molecular and immunological characterization of plastid and cytosolic pyruvate kinase isozymes from castor-oil-plant endosperm and leaf (PMID 2714295).
  Phosphoenolpyruvate + ADP => Pyruvate + ATP; tissue endosperm; specific enz. activity 5e-05 mol s^-1 g^-1, concentration(Phosphoenolpyruvate) 0.002 M, concentration(ADP) 0.002 M
  Phosphoenolpyruvate + ADP => Pyruvate + ATP; tissue leaf; specific enz. activity 3.333e-06 mol s^-1 g^-1, concentration(Phosphoenolpyruvate) 0.002 M, concentration(ADP) 0.002 M
Ricinus communis: pyruvate kinase (EC 2.7.1.40). Source: Purification and characterization of cytosolic pyruvate kinase from leaves of the castor oil plant (PMID 8806784).
  ADP + Phosphoenolpyruvate => ATP + Pyruvate; tissue leaf; cofactor Mg2+, K+; rate law Michaelis-Menten; pH 6.5, 30 °C; Km(Phosphoenolpyruvate) 8.9e-05 M, concentration(Phosphoenolpyruvate) 0 to 0.002 M, concentration(Mg2+) 0.01 M, concentration(ADP) 0.001 M, Vmax 0.0008683 mol s^-1 g^-1, concentration(K+) 0.02 M
  ADP + Phosphoenolpyruvate => ATP + Pyruvate; tissue leaf; activated by Aspartate; cofactor Mg2+, K+; rate law Michaelis-Menten; pH 6.5, 30 °C; Vmax 0.0009383 mol s^-1 g^-1, concentration(Phosphoenolpyruvate) 0 to 0.002 M, concentration(ADP) 0.001 M, Km(Phosphoenolpyruvate) 5.9e-05 M, concentration(Mg2+) 0.01 M, concentration(Aspartate) 0.01 M, concentration(K+) 0.02 M
  ADP + Phosphoenolpyruvate => Pyruvate + ATP; tissue leaf; inhibited by Citrate; cofactor Mg2+, K+; rate law Michaelis-Menten; pH 6.5, 30 °C; concentration(Citrate) 0.002 M, concentration(Mg2+) 0.01 M, Vmax 0.0007033 mol s^-1 g^-1, Km(Phosphoenolpyruvate) 0.00011 M, concentration(ADP) 0.001 M, concentration(Phosphoenolpyruvate) 0 to 0.002 M, concentration(K+) 0.02 M
  ADP + Phosphoenolpyruvate => Pyruvate + ATP; tissue leaf; inhibited by Glutamate; cofactor Mg2+, K+; rate law Michaelis-Menten; pH 6.5, 30 °C; concentration(Mg2+) 0.01 M, concentration(K+) 0.02 M, Vmax 0.000765 mol s^-1 g^-1, concentration(Phosphoenolpyruvate) 0 to 0.002 M, Km(Phosphoenolpyruvate) 9.3e-05 M, concentration(Glutamate) 0.005 M, concentration(ADP) 0.001 M
  ADP + Phosphoenolpyruvate => ATP + Pyruvate; tissue leaf; cofactor K+, Mg2+; rate law Michaelis-Menten; pH 6.5, 30 °C; concentration(ADP) 0 to 0.001 M, concentration(Phosphoenolpyruvate) 0.002 M, concentration(K+) 0.02 M, Km(ADP) 8.7e-05 M, concentration(Mg2+) 0.01 M, Vmax 0.0008683 mol s^-1 g^-1
  Phosphoenolpyruvate + ADP => ATP + Pyruvate; tissue leaf; cofactor K+, Mg2+; rate law Michaelis-Menten; pH 6.5, 30 °C; Km(K+) 0.00081 M, concentration(Mg2+) 0.01 M, concentration(Phosphoenolpyruvate) 0.002 M, concentration(K+) 0 to 0.02 M, Vmax 0.0008683 mol s^-1 g^-1, concentration(ADP) 0.001 M
  ADP + Phosphoenolpyruvate => ATP + Pyruvate; tissue leaf; cofactor K+, Mg2+; rate law Hill Cooperativity; pH 6.5, 30 °C; concentration(ADP) 0.001 M, concentration(Phosphoenolpyruvate) 0.002 M, S_half(Mg2+) 0.00029 M, Vmax 0.0008683 mol s^-1 g^-1, Hill coefficient(Mg2+) 1.6, concentration(Mg2+) 0 to 0.01 M, concentration(K+) 0.02 M
  ADP + Phosphoenolpyruvate => ATP + Pyruvate; tissue leaf; cofactor Mg2+, K+; rate law Michaelis-Menten; pH 7.5, 30 °C; Vmax 0.00071 mol s^-1 g^-1, Km(Phosphoenolpyruvate) 3.3e-05 M, concentration(ADP) 0.001 M, concentration(Phosphoenolpyruvate) 0 to 0.002 M, concentration(Mg2+) 0.01 M, concentration(K+) 0.02 M
  ADP + Phosphoenolpyruvate => Pyruvate + ATP; tissue leaf; activated by Aspartate; cofactor Mg2+, K+; rate law Michaelis-Menten; pH 7.5, 30 °C; concentration(Mg2+) 0.01 M, Km(Phosphoenolpyruvate) 2.6e-05 M, concentration(Aspartate) 0.01 M, concentration(ADP) 0.001 M, concentration(Phosphoenolpyruvate) 0 to 0.002 M, Vmax 0.00071 mol s^-1 g^-1, concentration(K+) 0.02 M
  Phosphoenolpyruvate + ADP => ATP + Pyruvate; tissue leaf; inhibited by Citrate; cofactor K+, Mg2+; rate law Michaelis-Menten; pH 7.5, 30 °C; concentration(Phosphoenolpyruvate) 0 to 0.002 M, concentration(ADP) 0.001 M, Vmax 0.000585 mol s^-1 g^-1, concentration(Citrate) 0.002 M, concentration(Mg2+) 0.01 M, concentration(K+) 0.02 M, Km(Phosphoenolpyruvate) 6.1e-05 M
  ADP + Phosphoenolpyruvate => ATP + Pyruvate; tissue leaf; inhibited by Glutamate; cofactor Mg2+, K+; rate law Michaelis-Menten; pH 7.5, 30 °C; concentration(ADP) 0.001 M, Km(Phosphoenolpyruvate) 4.8e-05 M, Vmax 0.000515 mol s^-1 g^-1, concentration(Phosphoenolpyruvate) 0 to 0.002 M, concentration(K+) 0.02 M, concentration(Mg2+) 0.01 M, concentration(Glutamate) 0.005 M
  ADP + Phosphoenolpyruvate => Pyruvate + ATP; tissue leaf; cofactor Mg2+, K+; rate law Michaelis-Menten; pH 7.5, 30 °C; concentration(Mg2+) 0.01 M, Vmax 0.00071 mol s^-1 g^-1, concentration(K+) 0.02 M, concentration(ADP) 0 to 0.001 M, Km(ADP) 3.7e-05 M, concentration(Phosphoenolpyruvate) 0.002 M
  Phosphoenolpyruvate + ADP => Pyruvate + ATP; tissue leaf; cofactor Mg2+, K+; rate law Michaelis-Menten; pH 7.5, 30 °C; concentration(ADP) 0.001 M, Vmax 0.00071 mol s^-1 g^-1, concentration(Phosphoenolpyruvate) 0.002 M, concentration(Mg2+) 0.01 M, concentration(K+) 0 to 0.02 M, Km(K+) 0.00017 M
  ADP + Phosphoenolpyruvate => Pyruvate + ATP; tissue leaf; cofactor Mg2+, K+; rate law Hill Cooperativity; pH 7.5, 30 °C; concentration(Mg2+) 0 to 0.01 M, concentration(ADP) 0.001 M, concentration(Phosphoenolpyruvate) 0.002 M, S_half(Mg2+) 0.00016 M, Hill coefficient(Mg2+) 1.5, Vmax 0.00071 mol s^-1 g^-1, concentration(K+) 0.02 M
  ADP + Phosphoenolpyruvate => ATP + Pyruvate; tissue leaf; inhibited by Citrate; cofactor Mg2+, K+; concentration(Mg2+) 0.01 M, concentration(K+) 0.02 M, concentration(ADP) 0.0001 M, IC50(Citrate) 0.0029 M, concentration(Phosphoenolpyruvate) 5e-05 M
  Phosphoenolpyruvate + ADP => ATP + Pyruvate; tissue leaf; inhibited by Citrate; cofactor Mg2+, K+; concentration(ADP) 0.0001 M, concentration(K+) 0.02 M, concentration(Mg2+) 0.01 M, concentration(Phosphoenolpyruvate) 5e-05 M, IC50(Citrate) 0.00094 M
  Phosphoenolpyruvate + ADP => ATP + Pyruvate; tissue leaf; inhibited by Glutamate; cofactor K+, Mg2+; concentration(Glutamate) 0 to 0.02 M, IC50(Glutamate) 0.0082 M, concentration(Phosphoenolpyruvate) 5e-05 M, concentration(K+) 0.02 M, concentration(ADP) 0.0001 M, concentration(Mg2+) 0.01 M
  ADP + Phosphoenolpyruvate => Pyruvate + ATP; tissue leaf; inhibited by Glutamate; cofactor K+, Mg2+; concentration(K+) 0.02 M, concentration(ADP) 0.0001 M, concentration(Phosphoenolpyruvate) 5e-05 M, concentration(Glutamate) 0 to 0.02 M, concentration(Mg2+) 0.01 M, IC50(Glutamate) 0.0021 M
  Phosphoenolpyruvate + ADP => Pyruvate + ATP; tissue leaf; inhibited by Oxalate; cofactor Mg2+, K+; concentration(ADP) 0.0001 M, concentration(K+) 0.02 M, IC50(Oxalate) 0.00096 M, concentration(Phosphoenolpyruvate) 5e-05 M, concentration(Mg2+) 0.01 M
  Phosphoenolpyruvate + ADP => ATP + Pyruvate; tissue leaf; inhibited by Oxalate; cofactor Mg2+, K+; concentration(K+) 0.02 M, concentration(ADP) 0.0001 M, concentration(Mg2+) 0.01 M, concentration(Phosphoenolpyruvate) 5e-05 M, IC50(Oxalate) 0.0013 M
  Phosphoenolpyruvate + ADP => Pyruvate + ATP; tissue leaf; inhibited by Fructose 1,6-bisphosphate; cofactor Mg2+, K+; concentration(Phosphoenolpyruvate) 5e-05 M, concentration(K+) 0.02 M, concentration(ADP) 0.0001 M, IC50(Fructose 1,6-bisphosphate) 0.0047 M, concentration(Mg2+) 0.01 M
  ADP + Phosphoenolpyruvate => Pyruvate + ATP; tissue leaf; inhibited by Fructose 1,6-bisphosphate; cofactor Mg2+, K+; concentration(Mg2+) 0.01 M, concentration(ADP) 0.0001 M, IC50(Fructose 1,6-bisphosphate) 0.0039 M, concentration(K+) 0.02 M, concentration(Phosphoenolpyruvate) 5e-05 M
  ADP + Phosphoenolpyruvate => ATP + Pyruvate; tissue leaf; inhibited by Malate; cofactor K+, Mg2+; concentration(K+) 0.02 M, concentration(Phosphoenolpyruvate) 5e-05 M, IC50(Malate) 0.0057 M, concentration(Mg2+) 0.01 M, concentration(ADP) 0.0001 M
  ADP + Phosphoenolpyruvate => ATP + Pyruvate; tissue leaf; inhibited by Malate; cofactor Mg2+, K+; concentration(Phosphoenolpyruvate) 5e-05 M, concentration(K+) 0.02 M, concentration(Mg2+) 0.01 M, IC50(Malate) 0.0079 M, concentration(ADP) 0.0001 M
  Phosphoenolpyruvate + ADP => Pyruvate + ATP; tissue leaf; inhibited by 2-Oxoglutarate; cofactor K+, Mg2+; concentration(K+) 0.02 M, concentration(Phosphoenolpyruvate) 5e-05 M, IC50(2-Oxoglutarate) 0.0125 M, concentration(ADP) 0.0001 M, concentration(Mg2+) 0.01 M
  Phosphoenolpyruvate + ADP => Pyruvate + ATP; tissue leaf; inhibited by 2-Oxoglutarate; cofactor Mg2+, K+; concentration(Phosphoenolpyruvate) 5e-05 M, IC50(2-Oxoglutarate) 0.0059 M, concentration(Mg2+) 0.01 M, concentration(K+) 0.02 M, concentration(ADP) 0.0001 M
  ADP + Phosphoenolpyruvate => ATP + Pyruvate; tissue leaf; inhibited by Isocitrate; cofactor K+, Mg2+; concentration(Mg2+) 0.01 M, concentration(Phosphoenolpyruvate) 5e-05 M, concentration(ADP) 0.0001 M, concentration(K+) 0.02 M, IC50(Isocitrate) 0.0064 M
  Phosphoenolpyruvate + ADP => Pyruvate + ATP; tissue leaf; inhibited by Isocitrate; cofactor K+, Mg2+; concentration(Phosphoenolpyruvate) 5e-05 M, concentration(ADP) 0.0001 M, concentration(K+) 0.02 M, concentration(Mg2+) 0.01 M, IC50(Isocitrate) 0.0116 M
  ADP + Phosphoenolpyruvate => ATP + Pyruvate; tissue leaf; inhibited by Glycerate 3-phosphate; cofactor Mg2+, K+; concentration(Mg2+) 0.01 M, concentration(Phosphoenolpyruvate) 5e-05 M, concentration(K+) 0.02 M, concentration(ADP) 0.0001 M, IC50(3-Phosphoglycerate) 0.0093 M
  Phosphoenolpyruvate + ADP => Pyruvate + ATP; tissue leaf; inhibited by Glycerate 3-phosphate; cofactor Mg2+, K+; concentration(K+) 0.02 M, concentration(Mg2+) 0.01 M, IC50(3-Phosphoglycerate) 0.0081 M, concentration(Phosphoenolpyruvate) 5e-05 M, concentration(ADP) 0.0001 M
  Phosphoenolpyruvate + ADP => ATP + Pyruvate; tissue leaf; cofactor Mg2+, K+; concentration(Phosphoenolpyruvate) 5e-05 M, IC50(ATP) 0.0028 M, concentration(ADP) 0.0001 M, concentration(K+) 0.02 M, concentration(Mg2+) 0.01 M
  Phosphoenolpyruvate + ADP => Pyruvate + ATP; tissue leaf; cofactor Mg2+, K+; concentration(K+) 0.02 M, IC50(ATP) 0.0045 M, concentration(Phosphoenolpyruvate) 5e-05 M, concentration(ADP) 0.0001 M, concentration(Mg2+) 0.01 M
  Phosphoenolpyruvate + ADP => Pyruvate + ATP; tissue leaf; activated by Aspartate; inhibited by Glutamate; cofactor K+, Mg2+; concentration(K+) 0.02 M, concentration(Aspartate) 0.01 M, concentration(Phosphoenolpyruvate) 5e-05 M, IC50(Glutamate) 0.0122 M, concentration(Glutamate) 0 to 0.02 M, concentration(ADP) 0.0001 M, concentration(Mg2+) 0.01 M
  Phosphoenolpyruvate + ADP => ATP + Pyruvate; tissue leaf; activated by Aspartate; inhibited by Glutamate; cofactor Mg2+, K+; concentration(Mg2+) 0.01 M, concentration(ADP) 0.0001 M, concentration(Phosphoenolpyruvate) 5e-05 M, concentration(Aspartate) 0.01 M, concentration(Glutamate) 0 to 0.02 M, concentration(K+) 0.02 M, IC50(Glutamate) 0.016 M
Ricinus communis: pyruvate kinase (EC 2.7.1.40), Q43117. Source: Plant cytosolic pyruvate kinase: a kinetic study (PMID 1445948).
  ADP + Phosphoenolpyruvate => Pyruvate + ATP; tissue germ; rate law Sequential; pH 7.2, 30 °C; concentration(Mg2+) 0.01 M, concentration(ADP) 0 to 0.001 M, Kd(Phosphoenolpyruvate) 6.5e-06 M, Km(Phosphoenolpyruvate) 3.8e-05 M, concentration(Phosphoenolpyruvate) 0 to 0.01 M, Km(ADP) 2.9e-06 M
Ricinus communis: pyruvate kinase (EC 2.7.1.40), Q43117. Source: Molecular and immunological characterization of plastid and cytosolic pyruvate kinase isozymes from castor-oil-plant endosperm and leaf (PMID 2714295).
  ADP + Phosphoenolpyruvate => ATP + Pyruvate; tissue endosperm; concentration(Phosphoenolpyruvate) 0.002 M, concentration(ADP) 0.002 M, specific enz. activity 5.833e-05 mol s^-1 g^-1
  ADP + Phosphoenolpyruvate => Pyruvate + ATP; tissue leaf; concentration(ADP) 0.002 M, specific enz. activity 1.667e-06 mol s^-1 g^-1, concentration(Phosphoenolpyruvate) 0.002 M
Saccharomyces cerevisiae: pyruvate kinase (EC 2.7.1.40).
  ADP + Phosphoenolpyruvate => Pyruvate + ATP; rate law Hill Cooperativity; recombinant; pH 6.2; Hill coefficient(Phosphoenolpyruvate) 2.5 ± 0.1, concentration(Mn2+) 0.004 M, concentration(ADP) 0.005 M, kcat 58.4 ± 0.9 s^-1, S_half(Phosphoenolpyruvate) 4.5e-05 ± 1e-06 M, concentration(Phosphoenolpyruvate) 0 to 0.005 M
  Phosphoenolpyruvate + ADP => Pyruvate + ATP; rate law Michaelis-Menten; recombinant; pH 6.2; concentration(ADP) 0.005 M, concentration(Phosphoenolpyruvate) 0 to 0.005 M, concentration(Mn2+) 0.004 M, Km(Phosphoenolpyruvate) 2.1e-05 ± 3e-06 M, concentration(D-Fructose 1,6-bisphosphate) 0.001 M, kcat 66 ± 1.8 s^-1
  ADP + Phosphoenolpyruvate => ATP + Pyruvate; rate law Hill Cooperativity; recombinant; pH 6.2; concentration(Mg2+) 0.015 M, Hill coefficient(Phosphoenolpyruvate) 2.8 ± 0.1, kcat 232 ± 5 s^-1, concentration(Phosphoenolpyruvate) 0 to 0.005 M, concentration(ADP) 0.005 M, S_half(Phosphoenolpyruvate) 0.00118 ± 0.000222 M
  ADP + Phosphoenolpyruvate => Pyruvate + ATP; rate law Michaelis-Menten; recombinant; pH 6.2; kcat 226 ± 11 s^-1, concentration(Phosphoenolpyruvate) 0 to 0.005 M, concentration(ADP) 0.005 M, Km(Phosphoenolpyruvate) 0.00031 ± 5e-06 M, concentration(D-Fructose 1,6-bisphosphate) 0.001 M, concentration(Mg2+) 0.015 M
  ADP + Phosphoenolpyruvate => ATP + Pyruvate; rate law Michaelis-Menten; recombinant; pH 6.2; Km(Mn2+) 0.00031 ± 2e-05 M, concentration(Phosphoenolpyruvate) 0.005 M, kcat 66 ± 1.8 s^-1, concentration(ADP) 0.005 M, concentration(D-Fructose 1,6-bisphosphate) 0.001 M, concentration(Mn2+) 0 to 0.004 M
  Phosphoenolpyruvate + ADP => Pyruvate + ATP; rate law Hill Cooperativity; recombinant; pH 6.2; concentration(D-Fructose 1,6-bisphosphate) 0.001 M, concentration(Phosphoenolpyruvate) 0.005 M, Hill coefficient(Mg2+) 1.2 ± 0.1, kcat 226 ± 11 s^-1, S_half(Mg2+) 0.00114 ± 7e-05 M, concentration(ADP) 0.005 M, concentration(Mg2+) 0 to 0.015 M
  ADP + Phosphoenolpyruvate => Pyruvate + ATP; rate law pH dependence; recombinant; pH 4.5; kcat 66 ± 1.8 s^-1, pH 4.5 to 9.1, pKa 5.5 ± 0.1, pKa 6.4 ± 0.3, pKa 8.8 ± 0.2, concentration(D-Fructose 1,6-bisphosphate) 0.001 M, concentration(Mn2+) 0.004 M, concentration(Phosphoenolpyruvate) 0 to 0.005 M, concentration(ADP) 0.005 M, unknown 0.35 ± 0.05
  Phosphoenolpyruvate + ADP => ATP + Pyruvate; rate law pH dependence; recombinant; pH 4.5; kcat 226 ± 11 s^-1, unknown 0.27 ± 0.12, pKa 6.9 ± 0.3, pH 4.5 to 9.1, concentration(Phosphoenolpyruvate) 0.005 M, pKa 8.5 ± 0.5, pKa 5.6 ± 0.2, concentration(ADP) 0.005 M, concentration(Mg2+) 0.015 M, concentration(D-Fructose 1,6-bisphosphate) 0.001 M
  ADP + Phosphoenolpyruvate => ATP + Pyruvate; rate law Hill Cooperativity; recombinant; pH 6.5, 25 °C; concentration(ADP) 0.0024 M, Hill coefficient(Phosphoenolpyruvate) 2.93 ± 0.07, kcat 188 ± 5 s^-1, concentration(Phosphoenolpyruvate) 0 to 0.0055 M, S_half(Phosphoenolpyruvate) 0.00276 ± 8e-05 M
  ADP + Phosphoenolpyruvate => Pyruvate + ATP; rate law Hill Cooperativity; recombinant; pH 6.5, 25 °C; concentration(Fructose 1,6-bisphosphate) 0.005 M, concentration(Phosphoenolpyruvate) 0 to 0.0055 M, Hill coefficient(Phosphoenolpyruvate) 1.72 ± 0.05, kcat 195 ± 2 s^-1, S_half(Phosphoenolpyruvate) 0.00022 ± 4e-06 M, concentration(ADP) 0.0024 M
  Phosphoenolpyruvate + ADP => Pyruvate + ATP; rate law Hill Cooperativity; recombinant; pH 6.5, 25 °C; S_half(ADP) 0.00025 ± 6e-06 M, concentration(ADP) 0 to 0.0016 M, concentration(Phosphoenolpyruvate) 0.0056 M, kcat 188 ± 5 s^-1, Hill coefficient(ADP) 1.53 ± 0.02
  ADP + Phosphoenolpyruvate => Pyruvate + ATP; rate law Hill Cooperativity; recombinant; pH 6.5, 25 °C; concentration(ADP) 0 to 0.0016 M, Hill coefficient(ADP) 1.01 ± 0.07, S_half(ADP) 0.00015 ± 1e-05 M, concentration(Phosphoenolpyruvate) 0.0056 M, kcat 195 ± 2 s^-1, concentration(Fructose 1,6-bisphosphate) 0.005 M
  ADP + Phosphoenolpyruvate => ATP + Pyruvate; rate law Hill Cooperativity; pH 6.2; Hill constant(Phosphoenolpyruvate) 0.00199 ± 6e-05 M, concentration(unknown compound) 0.001 to 0.0015 mg/ml, concentration(Phosphoenolpyruvate) 0 to 0.02 M, Vmax 0.003733 ± 6.667e-05 katal g^-1, Hill coefficient(Phosphoenolpyruvate) 2.41 ± 0.15, concentration(ADP) 0.0061 M
  Phosphoenolpyruvate + ADP => ATP + Pyruvate; rate law Michaelis-Menten; pH 6.2; concentration(Fructose 1,6-bisphosphate) 0.001 M, concentration(Phosphoenolpyruvate) 0 to 0.02 M, concentration(ADP) 0.0061 M, Km(Phosphoenolpyruvate) 0.000103 ± 4e-06 M, concentration(unknown compound) 0.001 to 0.0015 mg/ml, Vmax 0.004283 ± 6.667e-05 katal g^-1
  ADP + Phosphoenolpyruvate => Pyruvate + ATP; rate law Hill Cooperativity; pH 6.2; concentration(ADP) 0.0061 M, Hill constant(Mg2+) 0.000509 ± 2.1e-05 M, concentration(Mg2+) 0 to 0.015 M, Vmax 0.003733 ± 6.667e-05 katal g^-1, Hill coefficient(Phosphoenolpyruvate) 1.42 ± 0.07, concentration(Phosphoenolpyruvate) 0.02 M, concentration(unknown compound) 0.001 to 0.0015 mg/ml
  Phosphoenolpyruvate + ADP => ATP + Pyruvate; rate law Hill Cooperativity; pH 6.2; Hill coefficient(Phosphoenolpyruvate) 2.98 ± 0.48, Vmax 8.734e-06 ± 5e-07 katal g^-1, concentration(unknown compound) 0.001 to 0.0015 mg/ml, Hill constant(Phosphoenolpyruvate) 0.0107 ± 0.0008 M, concentration(Phosphoenolpyruvate) 0 to 0.02 M, concentration(Mg2+) 9.75e-05 M, concentration(ADP) 0.000698 M
  Phosphoenolpyruvate + ADP => ATP + Pyruvate; rate law Hill Cooperativity; pH 6.2; Vmax 5.45e-05 ± 1e-06 katal g^-1, Hill constant(Phosphoenolpyruvate) 0.0132 ± 0.0002 M, concentration(Mg2+) 9.75e-05 M, concentration(ADP) 0.0014 M, concentration(unknown compound) 0.001 to 0.0015 mg/ml, Hill coefficient(Phosphoenolpyruvate) 3.01 ± 0.1, concentration(Phosphoenolpyruvate) 0 to 0.02 M
  ADP + Phosphoenolpyruvate => ATP + Pyruvate; rate law Hill Cooperativity; pH 6.2; Hill constant(Phosphoenolpyruvate) 0.0191 ± 0.0006 M, concentration(Phosphoenolpyruvate) 0 to 0.02 M, concentration(ADP) 0.00421 M, Hill coefficient(Phosphoenolpyruvate) 2.56 ± 0.09, concentration(Mg2+) 9.75e-05 M, concentration(unknown compound) 0.001 to 0.0015 mg/ml, Vmax 0.00035 ± 1.167e-05 katal g^-1
  Pyruvate + ATP => ADP + Phosphoenolpyruvate; rate law Michaelis-Menten; pH 6.2, 30 °C; concentration(Fructose 1,6-bisphosphate) 0.001 M, concentration(Phosphoenolpyruvate) 0 to 0.01 M, concentration(ADP) 0.01 M, Km(Phosphoenolpyruvate) 9e-05 M
  Pyruvate + ATP => ADP + Phosphoenolpyruvate; rate law Michaelis-Menten; pH 6.2, 30 °C; Km(ADP) 0.00034 M, concentration(ADP) 0 to 0.01 M, concentration(Phosphoenolpyruvate) 0.01 M
Saccharomyces cerevisiae: pyruvate kinase (EC 2.7.1.40). Source: Can yeast glycolysis be understood in terms of in vitro kinetics of the constituent enzymes? Testing biochemistry (PMID 10951190).
  ADP + Phosphoenolpyruvate => ATP + Pyruvate; Km(ADP) 0.00053 M, Vmax 0.01815 M s^-1, Keq 6500, Km(ATP) 0.0015 M, Km(Phosphoenolpyruvate) 0.00014 M, Km(Pyruvate) 0.021 M, concentration(Phosphoenolpyruvate) 7e-05 M, concentration(Pyruvate) 0.00185 M
Saccharomyces cerevisiae: pyruvate kinase (EC 2.7.1.40). Source: A revised preparation of yeast (Saccharomyces cerevisiae) pyruvate kinase (PMID 1104624).
  Pyruvate + ATP => ADP + Phosphoenolpyruvate; rate law Hill Cooperativity; pH 6.2, 30 °C; S_half(Phosphoenolpyruvate) 0.0018 M, concentration(Phosphoenolpyruvate) 0 to 0.01 M, Hill coefficient(Phosphoenolpyruvate) 2.3, concentration(ADP) 0.01 M
  ATP + Pyruvate => Phosphoenolpyruvate + ADP; activated by Fructose 1,6-bisphosphate; rate law Michaelis-Menten; pH 6.2, 30 °C; concentration(ADP) 0 to 0.01 M, Km(ADP) 0.00016 M, concentration(Phosphoenolpyruvate) 0.01 M, concentration(Fructose 1,6-bisphosphate) 0.001 M
  Pyruvate + ATP => Phosphoenolpyruvate + ADP; activated by Fructose 1,6-bisphosphate; rate law Michaelis-Menten; pH 6.2, 30 °C; concentration(Fructose 1,6-bisphosphate) 0 to 0.001 M, concentration(ADP) 0.01 M, Km(Fructose 1,6-bisphosphate) 1.4e-05 M, concentration(Phosphoenolpyruvate) 0.001 M
Saccharomyces cerevisiae: pyruvate kinase (EC 2.7.1.40). Source: Kinetic linked-function analysis of the multiligand interactions on Mg(2+)-activated yeast pyruvate kinase (PMID 11669648).
  Phosphoenolpyruvate + ADP => ATP + Pyruvate; rate law Michaelis-Menten; pH 6.2; Km(ADP) 0.000715 ± 2e-05 M, concentration(Phosphoenolpyruvate) 0.02 M, Vmax 0.003733 ± 6.667e-05 katal g^-1, concentration(unknown compound) 0.001 to 0.0015 mg/ml, concentration(ADP) 0 to 0.0061 M
  Phosphoenolpyruvate + ADP => Pyruvate + ATP; activated by Fructose 1,6-bisphosphate; rate law Michaelis-Menten; pH 6.2; Km(ADP) 0.000667 ± 7.8e-05 M, Vmax 0.004283 ± 6.667e-05 katal g^-1, concentration(Phosphoenolpyruvate) 0.02 M, concentration(unknown compound) 0.001 to 0.0015 mg/ml, concentration(Fructose 1,6-bisphosphate) 0.001 M, concentration(ADP) 0 to 0.0061 M
  ADP + Phosphoenolpyruvate => Pyruvate + ATP; activated by Fructose 1,6-bisphosphate; rate law Michaelis-Menten; pH 6.2; Vmax 0.004283 ± 6.667e-05 katal g^-1, Km(Fructose 1,6-bisphosphate) 1.28e-05 ± 1e-07 M, concentration(Phosphoenolpyruvate) 0.02 M, concentration(Fructose 1,6-bisphosphate) 0 to 0.001 M, concentration(ADP) 0.0061 M, concentration(unknown compound) 0.001 to 0.0015 mg/ml
  ADP + Phosphoenolpyruvate => ATP + Pyruvate; activated by Fructose 1,6-bisphosphate; cofactor Mg2+; rate law Michaelis-Menten; pH 6.2; Vmax 0.004283 ± 6.667e-05 katal g^-1, concentration(Phosphoenolpyruvate) 0.02 M, concentration(Fructose 1,6-bisphosphate) 0.001 M, concentration(Mg2+) 0 to 0.015 M, concentration(ADP) 0.0061 M, concentration(unknown compound) 0.001 to 0.0015 mg/ml, Km(Mg2+) 9.3e-05 ± 7e-06 M
  ADP + Phosphoenolpyruvate => Pyruvate + ATP; cofactor Mg2+; rate law Hill Cooperativity; pH 6.2; Hill coefficient(Phosphoenolpyruvate) 2.61 ± 0.14, Hill constant(Phosphoenolpyruvate) 0.0172 ± 0.0007 M, concentration(ADP) 0.00275 M, concentration(Mg2+) 9.75e-05 M, concentration(Phosphoenolpyruvate) 0 to 0.02 M, Vmax 0.0001917 ± 8.334e-06 katal g^-1, concentration(unknown compound) 0.001 to 0.0015 mg/ml
  Phosphoenolpyruvate + ADP => ATP + Pyruvate; activated by Fructose 1,6-bisphosphate; cofactor Mn2+; concentration(Fructose 1,6-bisphosphate) 0.001 M, concentration(Enzyme) 0.001 to 0.0015 mg/ml, concentration(Phosphoenolpyruvate) 0.02 M, Vmax 0.0009334 ± 3.333e-05 katal g^-1, concentration(ADP) 0.005 M
Saccharomyces cerevisiae: pyruvate kinase (EC 2.7.1.40). Source: Schemes of flux control in a model of Saccharomyces cerevisiae glycolysis (PMID 12180966).
  ADP + Phosphoenolpyruvate => Pyruvate + ATP; Km(Phosphoenolpyruvate) 0.00014 M, Km(Pyruvate) 0.021 M, concentration(ADP) 0.001282 M, Keq 6500, concentration(Phosphoenolpyruvate) 6.324e-05 M, concentration(ATP) 0.002525 M, Vmax 1000, concentration(Pyruvate) 0.001815 M, Km(ADP) 0.00053 M, Km(ATP) 0.0015 M
Saccharomyces cerevisiae: pyruvate kinase (EC 2.7.1.40). Source: Measuring enzyme activities under standardized in vivo-like conditions for systems biology (PMID 20067525).
  Phosphoenolpyruvate + ADP => ATP + Pyruvate; concentration(Phosphoenolpyruvate) 0.002 M, Vmax 6e-05 ± 8.333e-06 mol s^-1 g^-1, concentration(ADP) 0.01 M
  ADP + Phosphoenolpyruvate => Pyruvate + ATP; Vmax 5.167e-05 ± 1.667e-06 mol s^-1 g^-1, concentration(ADP) 0.01 M, concentration(Phosphoenolpyruvate) 0.002 M
Saccharomyces cerevisiae: pyruvate kinase (EC 2.7.1.40). Source: A new regulatory principle for in vivo biochemistry: pleiotropic low affinity regulation by the adenine nucleotides--illustrated for the glycolytic enzymes of Saccharomyces cerevisiae (PMID 23856461).
  ADP + Phosphoenolpyruvate => ATP + Pyruvate; activated by Fructose 1,6-bisphosphate; rate law Michaelis-Menten; pH 6.8, 30 °C; concentration(ADP) 0.005 M, concentration(Fructose 1,6-bisphosphate) 0.001 M, concentration(Phosphoenolpyruvate) 0 to 0.002 M, Km(Phosphoenolpyruvate) 0.00036 ± 0.0002 M, Vmax 0.000102 ± 7.5e-06 mol s^-1 g^-1
  Phosphoenolpyruvate + ADP => Pyruvate + ATP; activated by Fructose 1,6-bisphosphate; rate law Michaelis-Menten; pH 6.8, 30 °C; Km(ADP) 0.0012 ± 9.2e-05 M, concentration(Phosphoenolpyruvate) 0.002 M, concentration(ADP) 0 to 0.005 M, concentration(Fructose 1,6-bisphosphate) 0.001 M, Vmax 0.000102 ± 7.5e-06 mol s^-1 g^-1
Saccharomyces cerevisiae: pyruvate kinase (EC 2.7.1.40). Source: Sensitivity of yeast glycolytic enzymes to chloroquine (PMID 2845878).
  ADP + Phosphoenolpyruvate => Pyruvate + ATP; inhibited by Chloroquine; rate law Competitive inhibition; pH 7.6; Km(ADP) 0.00027 M, concentration(Chloroquine) 0 to 0.01 M, Ki(Chloroquine) 0.0066 M, concentration(ADP) 0.00014 to 0.00066 M
Saccharomyces cerevisiae: pyruvate kinase (EC 2.7.1.40), CDC19 (P00549).
  Phosphoenolpyruvate + ADP => ATP + Pyruvate; rate law Michaelis-Menten; recombinant; pH 6.5, 30 °C; kcat 20.13 ± 0.5746 s^-1, concentration(ADP) 0 to 0.008 M, concentration(Phosphoenolpyruvate) 0.00333 M, concentration(unknown compound) 5.383e-09 M, Km(ADP) 0.0002433 ± 3.253e-05 M
Saccharomyces cerevisiae: pyruvate kinase (EC 2.7.1.40), CDC19 (P00549).
  ADP + Phosphoenolpyruvate => ATP + Pyruvate; rate law Michaelis-Menten; recombinant; pH 6.5, 30 °C; concentration(unknown compound) 5.383e-09 M, concentration(ADP) 0.01 M, kcat 20.15 ± 0.7547 s^-1, concentration(Phosphoenolpyruvate) 0 to 0.00333 M, Km(Phosphoenolpyruvate) 0.0002813 ± 3.384e-05 M
Saccharomyces cerevisiae: pyruvate kinase (EC 2.7.1.40), CDC19 (P00549).
  Phosphoenolpyruvate + ADP => ATP + Pyruvate; concentration(unknown compound) 0.002048 M, unknown 100, concentration(ADP) 0.00129 M, concentration(ATP) 0.00429 M, Ki(ATP) 0.0093 M, concentration(Pyruvate) 0.002108 M, concentration(Phosphoenolpyruvate) 0.00061 M, Km(ATP) 0.0015 M, concentration(D-Fructose 1,6-bisphosphate) 0.004583 M, Km(D-Fructose 1,6-bisphosphate) 0.0002 M, Km(Phosphoenolpyruvate) 0.000281 M, Km(Pyruvate) 0.021 M, Keq 6500, Km(ADP) 0.000243 M, kcat 20.15 s^-1

Reaction: Pyruvate + ATP <-> Phosphoenolpyruvate + ADP (SABIO-RK)